2-nonadioyl-sn-glycero-3-phosphocholine (cpd38701) in ModelSEED biochemistry

formula C17H33NO9P, charge -1; SMILES C[N+](C)(C)CCOP(=O)([O-])OC[C@@H](CO)OC(=O)CCCCCCCC(=O)[O-]; InChIKey WVKDDHFUHISZRK-OAHLLOKOSA-M

ChEBI 145780

Formed in:
- H2O + 1-hexadecanoyl-2-nonadioyl-sn-glycero-3-phosphocholine => H+ + Palmitate + 2-nonadioyl-sn-glycero-3-phosphocholine (rxn55261)
- N-(acetyl)-sphing-4-enine + 1-hexadecanoyl-2-nonadioyl-sn-glycero-3-phosphocholine <=> 2-nonadioyl-sn-glycero-3-phosphocholine + 1-hexadecanoyl-N-(acetyl)-sphing-4-enine (rxn55262)